# protein shisa-4
KEGG ortholog K28894
Symbol: SHISA4

[Genes in model organisms]
  Homo sapiens (human): SHISA4
  Rattus norvegicus (rat): Shisa4
